Organism: Penicillium griseofulvum NRRL 35584

Genes, in cluster order
- pgfTPS (XDJ26823.1; 371 aa, +): terpene synthase PgfTPS

References: PMID 39449585

The cluster makes geraniol (FunBGCs FBGC00770).